Functions and Targets of miR-335 in Cancer
Functions and Targets of miR-335 in Cancer. Lingling Ye, et al. Onco Targets Ther. 2021;14:3335-3349. PMC8144171, F4

MiR335-related signaling pathways.1, Hedgehog signalling pathway: miR335 inhibites cell growth, and metastasis and drug sensitivity via suppressing Hedgehog pathway. 2, PI3K/AKT/mTOR signaling pathway: miR-335 inhibites cell growth, and metastasis drug sensitivity through suppressing AKT/mTOR signaling pathway. 3. Hippo/YAP signalling pathway: miR335 regulate drug sensitivity and apoptosis through the Hippo pathway.

Automatic matches of the figure's words to Homo sapiens gene names (unchecked): GLI3, SHH, PTCH1, SMO, GLI1, GLI2, MIR335, MTOR, TSC2, RHEB, TSC1, LATS1, LATS2
